Reaction class: C5a-C6a:C1b+*-*+O6a:C6a+O5a-C6a+O6a
KEGG reaction class RC01381 (atom-type changes at the reaction centre, the different atoms and the matched atoms)

Substrate-product pairs
* Oxaloacetate / Oxalate

Reactions
* Oxaloacetate + H2O <=> Oxalate + Acetate (R00338)
